MIBiG BGC0001241: ergotamine, ergocryptine, ergosine, elymoclavine

Organism: Claviceps fusiformis (NCBI taxon 40602)
Biosynthetic class: terpene
Locus: JN186799.1
Annotation: completeness unknown, quality questionable.

Compounds
- ergotamine: C33H35N5O5, 581.2638 Da; SMILES C[C@@]1(C(=O)N2[C@H](C(=O)N3CCC[C@H]3[C@@]2(O1)O)CC4=CC=CC=C4)NC(=O)[C@H]5CN([C@@H]6CC7=CNC8=CC=CC(=C78)C6=C5)C; structure evidence: Mass spectrometry [doi:10.1016/j.chembiol.2003.11.013, doi:10.1371/journal.pgen.1003323]; database ids chembl:CHEMBL442, pubchem:8223, chemspider:7930
- ergocryptine: C32H41N5O5, 575.3108 Da; SMILES CC(C)C[C@H]1C(=O)N2CCC[C@H]2[C@]3(N1C(=O)[C@](O3)(C(C)C)NC(=O)[C@H]4CN([C@@H]5CC6=CNC7=CC=CC(=C67)C5=C4)C)O; structure evidence: Mass spectrometry [doi:10.1371/journal.pgen.1003323, doi:10.1016/j.chembiol.2003.11.013]; database ids chembl:CHEMBL1403281, chemspider:118591, pubchem:134551, npatlas:NPA004443
- ergosine: C30H37N5O5, 547.2795 Da; SMILES CC(C)C[C@H]1C(=O)N2CCC[C@H]2[C@]3(N1C(=O)[C@](O3)(C)NC(=O)[C@H]4CN([C@@H]5CC6=CNC7=CC=CC(=C67)C5=C4)C)O; structure evidence: Mass spectrometry [doi:10.1016/j.chembiol.2003.11.013]; database ids pubchem:105137
- elymoclavine: C16H18N2O, 254.1419 Da; SMILES CN1CC(=C[C@H]2[C@H]1CC3=CNC4=CC=CC2=C34)CO; structure evidence: Mass spectrometry [doi:10.1016/j.chembiol.2003.11.013]; database ids pubchem:440904

Genes, in cluster order
- leuCD (AET79187.1): 3-isopropylmalate dehydratase. EC 4.2.1.33
- AET79176.1: hypothetical protein
- lpsC (AET79177.1): lysergyl peptide synthetase subunit 3. predicted role: biosynthetic; domain order AMP-binding - PCP - Condensation_DCL - NAD_binding_4
- easA (AET79178.1): chanoclavine-I aldehyde oxidoreductase. predicted role: biosynthetic, additional
- lpsB (AET79179.1): lysergyl peptide synthetase subunit 2. predicted role: biosynthetic; domain order AMP-binding - PCP - Cglyc
- cloA (AET79191.1): elymoclavine monooxygenase. predicted role: biosynthetic, additional; domains p450
- easC (AET79180.1): chanoclavine synthase catalase protein
- easD (AET79189.1): chanoclavine-I dehydrogenase. predicted role: biosynthetic, additional; domain order PKS_KR
- easE (AET79192.1): chanoclavine-I synthase oxidoreductase. predicted role: biosynthetic, additional
- easF (AET79190.1): dimethylallyltryptophan N-methyltransferase
- easG (AET79181.1): agroclavine dehydrogenase. predicted role: other
- dmaW (AET79188.1): dimethylallyl tryptophan synthase. predicted role: biosynthetic; domains dmat; EC 2.5.1.34
- easH1 (AET79182.1): putative oxygenase. predicted role: biosynthetic, additional; domains PhyH
- lpsA1 (AET79183.1): lysergyl peptide synthetase subunit 1. predicted role: biosynthetic; domain order AMP-binding - PCP - Condensation_DCL - AMP-binding - PCP - Condensation_DCL - AMP-binding - PP-binding - Condensation_DCL
- lpsA2 (AET79184.1): lysergyl peptide synthetase subunit 1. predicted role: biosynthetic; domain order AMP-binding - PCP - Cglyc - AMP-binding - PCP - Condensation_DCL - AMP-binding - PP-binding - Condensation_DCL
- AET79185.1: hypothetical protein
- AET79186.1: hypothetical protein

References: PMID 15904941, PMID 17720822, doi:10.1016/j.chembiol.2003.11.013, doi:10.1371/journal.pgen.1003323